A biochemical reaction

[Equation]
Quinate + Quinone <=> 3-Dehydroquinate + Hydroquinone

[Compounds]
- Quinate (C00296, C7H12O6)
- 3-Dehydroquinate (C00944, C7H10O6)
- Quinone (C15602)
- Hydroquinone (C15603)

[Substrate-product pairs]
- Quinate / 3-Dehydroquinate (RC00154)

Name of this reaction: quinate:quinone 3-oxidoreductase
KEGG reaction R09322

[Enzymes]
- 1.1.99.26 3-hydroxycyclohexanone dehydrogenase (EC 1.1.5.8)
